Cooper2015 - Modeling the effects of systemic mediators on the inflammatory phase of wound healing (BioModels BIOMD0000000855)

Organism: Homo sapiens
Publication: PMID 25446708

This is an ordinary differential equation-based mathematical model describing the inflammatory phase of the wound healing response. The model describes the interactions in the wound between wound debris, pathogens, neutrophils and macrophages, as well as the modulation of these interactions by estrogen and cortisol.

Compartments: compartment (size 1) NCIT:C13232

Species
- P: initial 0.1; NCIT:C80324
- Pt: initial 2; NCIT:C120869
- M: initial 0; CL:0000235
- N: initial 0.1; CL:0000775

Reactions
1. Pathogen_Growth: (nothing) => P
   rate = compartment * Function_for_Pathogen_Growth(kpg, P, pinf)
   NCIT:C18081
2. Pathogen_Destruction_Background_Response: P => (nothing)
   rate = compartment * Function_for_Pathogen_Destruction_Background_Response(kpb, sb, P, mub, kbp)
   NCIT:C40676
3. Pathogen_Destruction_Neutrophils: P => (nothing)
   modifier: N (raises the rate)
   rate = compartment * Function_for_Pathogen_Destruction_Neutrophils(kpn, P, N, ken, E)
   GO:0006909
4. Pathogen_Destruction_Macrophages: P => (nothing)
   rate = compartment * Function_for_Pathogen_Destruction_Macrophages(kpm, P, fi2, kem, E)
   GO:0006909
5. Debris_Destruction_Neutrophils: Pt => (nothing)
   modifier: N (raises the rate)
   rate = compartment * Function_for_Debris_Destruction_Neutrophils(kptn, Pt, N, ken)
   GO:0006909
6. Debris_Destruction_Macrophages: Pt => (nothing)
   rate = compartment * Function_for_Debris_Destruction_Macrophages(kptm, Pt, fi2, kem, E)
   GO:0006909
7. Debris_Neutrophil_Decay: N => Pt
   rate = compartment * mun * N
   CL:0000775, GO:0008219
8. Debris_Decay_Intrinsic: Pt => (nothing)
   rate = compartment * mupt * Pt
9. Macrophage_Recruitment: (nothing) => M
   rate = compartment * Function_for_Macrophage_Recruitment(smr, R1, mumr)
   GO:0042116
10. Macrophage_Activation: M => (nothing)
   rate = compartment * mum * M
   GO:0008219
11. Neutrophil_Activation: (nothing) => N
   rate = compartment * Constant_flux__irreversible(fEN)
   GO:0042119
12. Neutrophil_Destruction_Macrophage: N => (nothing)
   rate = compartment * Function_for_Neutrophil_Destruction_Macrophage(knm, N, fi2)
   GO:0006909

Rules and equations
- fEM_Kmm_E = kmm / (1 + (E / EMinf)^2)
- fi2 = M / (1 + (N / Ninf)^2 + (C / Cm1)^2)
- R1 = (kmpt * Pt + kmp * P + fEM_Kmm_E * M + kmn * N) / (1 + (C / Cm2)^2)
- R2 = (knpt * Pt + knp * P) / (1 + (C / Cn)^2)
- fEN = snr * R2 / (munr + R2) / (1 + (E / ENinf)^2)

Functions
- Constant_flux__irreversible(v) = v
- Function_for_Pathogen_Growth(kpg, P, pinf) = kpg * P * (1 - P / pinf)
- Function_for_Pathogen_Destruction_Neutrophils(kpn, P, N, ken, E) = kpn * P * N * (1 + ken * E)
- Function_for_Pathogen_Destruction_Background_Response(kpb, sb, P, mub, kbp) = kpb * sb * P / (mub + kbp * P)
- Function_for_Macrophage_Recruitment(smr, R1, mumr) = smr * R1 / (mumr + R1)
- Function_for_Debris_Destruction_Macrophages(kptm, Pt, fi2, kem, E) = kptm * Pt * fi2 * (1 + kem * E)
- Function_for_Debris_Destruction_Neutrophils(kptn, Pt, N, ken) = kptn * Pt * N * (1 + ken * N)
- Function_for_Pathogen_Destruction_Macrophages(kpm, P, fi2, kem, E) = kpm * P * fi2 * (1 + kem * E)
- Function_for_Neutrophil_Destruction_Macrophage(knm, N, fi2) = knm * N * fi2

Parameters
kpn = 35.03; kpm = 34.8; Ninf = 0.11; kptn = 2.03; kptm = 3.16; mupt = 0.37; knp = 17.58; knpt = 2.97; snr = 0.38; munr = 3.3; mun = 1.02; knm = 6.42
kmp = 18.52; kmm = 0.06; kmn = 10.58; kmpt = 41.5; smr = 0.17; mumr = 0.54; mum = 0.5; ENinf = 6.8; ken = 5.37; EMinf = 5; kem = 4.97; Cn = 175.72
Cm1 = 72.84; Cm2 = 13.06; kpg = 14.4; pinf = 20; kbp = 0.2; sb = 0.12; mub = 0.048; kpb = 14.4; C = 0; E = 0